Enzyme: ATG1
Species: Saccharomyces cerevisiae
Database: iPTMnet
Note: the organism is that of the substrates

Substrates (phosphorylation sites) (4):
- ATG2 (Atg2p): S1086 (UniProt); S249 (UniProt); PMID 24440502
- ATG1 (serine/threonine protein kinase ATG1): S356 (UniProt); S390 (UniProt); S517 (UniProt); T226 (UniProt); PMID 24440502, 18407956, 20439775
- ATG9 (autophagy protein ATG9): S19 (UniProt); S657 (UniProt); S802 (UniProt); S831 (UniProt); S842 (UniProt); S948 (UniProt); S969 (UniProt); T804 (UniProt); PMID 24440502
- ATG4 (cysteine protease ATG4): S307 (UniProt); PMID 28821724
